triphenyl phosphate
Oncorhynchus mykiss, Comparative Toxicogenomics Database, MeSH C005445

Triphenyl phosphate results in decreased stability of mRNA:
- EF1A, G6PD, TUBB2B (PMID 39295171)

Triphenyl phosphate results in decreased expression of mRNA:
- ACTB, TP53 (PMID 39295171)

Triphenyl phosphate results in increased expression of mRNA:
- GAPDH (PMID 39295171)

Effects on cell and tissue processes:
- triphenyl phosphate results in decreased histone H3 acetylation, in Embryo, Nonmammalian, Cell Line (PMID 38419361)
- triphenyl phosphate results in increased negative regulation of cell population proliferation, in Gills, Epithelium, Embryo, Nonmammalian, Cell Line (PMID 38419361)
- triphenyl phosphate results in increased negative regulation of DNA methylation, in Embryo, Nonmammalian, Cell Line (PMID 38419361)
- triphenyl phosphate results in increased negative regulation of histone H3-K9 methylation, in Embryo, Nonmammalian, Cell Line (PMID 38419361)
